P2RY10: pathway-derived functional interactions
Reactome functional interaction network. Organism: Homo sapiens.

P2RY10 is acted on by [catalysis, shared input] CYSLTR1, CYSLTR2.
P2RY10 is acted on by [expression control] NFKB1, STAT3.
P2RY10 is functionally linked, without direction, to [same complex, shared input] GNA11, GNA14, GNA15, GNAQ, GNB1, GNG2.